Pathway: putrescine degradation
Organism: Cricetulus griseus (Chinese hamster) (Cricetulus barabensis griseus)

Class: Amine and polyamine degradation

Sub-pathway: N-acetylputrescine from putrescine
Step 1 of 1: Diamine acetyltransferase 1, gene SAT1, UniProt Q9JHW6, EC 2.3.1.57
  an alkane-alpha,omega-diamine + acetyl-CoA => an N-acetylalkane-alpha,omega-diamine + CoA + H(+) [RHEA:11116]
  spermidine + acetyl-CoA => N(1)-acetylspermidine + CoA + H(+) [RHEA:28150]
  spermine + acetyl-CoA => N(1)-acetylspermine + CoA + H(+) [RHEA:33099]
  Location: Cytoplasm, cytosol
  Function: Enzyme which catalyzes the acetylation of polyamines. Substrate specificity: norspermidine = spermidine >> spermine > N(1)-acetylspermine. This highly regulated enzyme allows a fine attenuation of the intracellular concentration of polyamines. Also involved in the regulation of polyamine transport out of cells. Also acts on 1,3-diaminopropane and 1,5-diaminopentane.
  Evidence for the pathway: by similarity
